Curated chemical-gene interactions, Comparative Toxicogenomics Database (part 1 of 8)
Organism: Homo sapiens

The compound results in decreased expression of mRNA:
- AARS1, AGR2, ALDOC, ANKRD37, ANKZF1, CDH17, CLCN6, CXCR4, DHRS1, GPER1, H1-10, IGLL1, IRAG2, JSRP1, KCNMB2, KLHL24, MCM7, MELTF, MME, MS4A1, MVD, NPC2, PCK1, PFKFB4, PPP3CC, RAMP1, SCRN2, SDHA, STS, TBC1D1, TREM1, YPEL3, ZFHX3 (PMID 17198877)
- ANKRD50, CD55, CXCL1, CXCL2, DDIT4L, EGR1, EIF1, ERN1, FAM120B, FOS, FOSL2, FUS, HNRNPA1, HNRNPD, IL6, KLF10, KRTAP2-1, LPAR1, NANOS1, NHLRC2, NR4A2, RELA, RFXAP, RGS7, RIMS2, SNHG12, SRSF5 (PMID 17999991)
- ADCY9, APC, COL4A5, E2F5, ELF2, ERBB3, FGFR2, FOXF2, FZD1, MAP2K4, MAP3K1, MXD3, NFYA, PTPN13, TNFSF10, TRADD, ZFP36L1 (PMID 15713895)
- ARHGAP30, EDIL3, HBS1L, HLA-DPB2, IFNK, MPHOSPH6, OTUD7B, SFXN1, SUZ12, ZNF589 (PMID 18421014)
- BCL2A1, BIRC2, BIRC3, BIRC5, ERCC1, MGMT, PRKDC, XIAP, XRCC5, XRCC6 (PMID 17596214)
- CASP7, CASP9, CD40, FASLG, IGFBP3, LTA, SFRP5, TNFRSF10B (PMID 16101141)
- ABCB1B, CYP1A1, CYP3A4, IL1B, PTGS1, SCD, STAT3 (PMID 20816778)
- BAK1, BAX, CASP3, CASP8, CYP2D6, MTOR, TP53 (PMID 33582110)
- OTUB1, RNF180, SMURF1, STUB1, SVIP, TRIM13, YOD1 (PMID 38229314)
- ABCG2, ALCAM, EPCAM, NGFR, POU5F1, PROM1 (PMID 33539684)
- ID1, ID2, ID3, PTPRR, RAB8A, RGS4 (PMID 21594647)
- MIR125A, MIR21, MIR222, MIR27A, MIR27B (PMID 29723631)
- CCNB1, KLK2, PMEPA1, TMPRSS2 (PMID 18719366)
- ALDOA, ENO1, EPO (PMID 16880289)
- BCL2L1, MYC, PTGS2 (PMID 15911101)
- CDC20, CDK1, UBE2C (PMID 22258452)
- MT-CO1, MT-CO2, MT-ND1 (PMID 37634662)
- CTNNB1, ERBB2, KRAS (PMID 17041101)
- DNMT1, DNMT3A, DNMT3B (PMID 23593078)
- EP300, HDAC1, NOTCH1 (PMID 17927689)
- H19, IDO1, TOP2A (PMID 18348204)
- AR, KLK3 (PMID 18676361)
- CCND1, EGFR (PMID 15486348)
- FANCD2, FANCI (PMID 24124520)
- HMOX1, KEAP1 (PMID 31521693)
- PPARD, YWHAE (PMID 19294764)
- ABCB1 (PMID 17121181)
- ALDH1A1 (PMID 31628941)
- BCL2 (PMID 17332930)
- CCN2 (PMID 17965732)
- CD36 (PMID 16713233)
- CYP1B1 (PMID 17637178)
- ERCC4 (PMID 22228707)
- FN1 (PMID 18555241)
- GSK3B (PMID 27645308)
- GSTP1 (PMID 14555224)
- HIF1A (PMID 18682687)
- IGF1R (PMID 17499312)
- IL18 (PMID 17399992)
- KMT5A (PMID 25256401)
- MDM2 (PMID 17332326)
- MIR483 (PMID 38348716)
- MST1R (PMID 18593918)
- NAIP (PMID 17671737)
- NKX3-1 (PMID 17303007)
- SLC37A4 (PMID 16777101)
- TNF (PMID 16023083)
- TYMP (PMID 21493726)
- VEGFA (PMID 18390174)
- WT1 (PMID 18034345)

The compound results in increased expression of mRNA:
- B3GALT6, BCOR, CCL2, CCPG1, CDC14B, CYTH4, DUSP5, DYNLL1, EGR1, FUS, GCLM, H4C15, KLHL21, LCP2, LRRN3, LTA, LTB, MFNG, MRPL1, NME1, NQO1, NUP98, ODC1, PER2, PPDPF, PPIF, PTPN6, PTPN7, RASSF2, RGS16, SFPQ, SLC3A2, SLC48A1, SPIB, SRSF2, SRSF3, SRSF6, TFRC, TNF, TXNRD1, UTP14A, VASP (PMID 17198877)
- ATF3, CD44, CDKN1A, CDKN1B, DUSP1, DUSP10, FOS, H2BC26, H4C11, JUN, KLF6, MAP2K3, MMP10, MMP3, MXD1, MYC, PLAUR, SERPINB2, SERPINE1, TF (PMID 15713895)
- AMFR, DERL1, EDEM1, ERLEC1, FAM8A1, FBXO6, MARCHF6, NPLOC4, OS9, PRKN, RNF103, RNF122, RNF185, SYVN1, TMEM129, UFD1, VCP (PMID 38229314)
- BCL2L2, CASP1, CASP2, CASP3, CASP4, DAXX, GADD45A, GSTP1, HPRT1, MAPK8, PCNA, SEPTIN7, TRAF2, TRAF3, TRAF6, UBC (PMID 16101141)
- ACKR3, COL4A1, DCN, DRAM1, FILIP1L, GAS6, IGFBP3, IGFBP7, MYLK, PDGFRB, POSTN, SPOCK1, SULF1, XAF1 (PMID 21594647)
- DNAJB9, FNTB, H2BC5, MIR22HG, MYL12A, RBM39, RPL31, SLC30A1, SLC7A11, SRSF1, TBC1D8, TRIM16, ZNF823 (PMID 17999991)
- AKAP6, HOXB5, KYNU, MS4A1, MYO18A, PLEKHH2, PRLR, SLCO1A2, SYCP2, ZNF287 (PMID 18421014)
- ATF6, ERN1, HSPA5, MIR1290, MIR223, MIR30A, PDIA3, XBP1 (PMID 29723631)
- ABCG1, FDPS, HMGCR, LDLR, NR1H3 (PMID 16713233)
- BAK1, BAX, BBC3, BCL2L11, PMAIP1 (PMID 17332930)
- APP, BACE1, NFE2L2 (PMID 31521693)
- BCL2L1, BIRC3, BIRC7 (PMID 15911101)
- ADAMTS4, COL2A1 (PMID 18321735)
- DIABLO, HSPA1A (PMID 23555722)
- GCLC, KEAP1 (PMID 23710286)
- IL6, PLAU (PMID 18025290)
- UGT1A1, UGT1A6 (PMID 16819192)
- AQP9 (PMID 34675983)
- AR (PMID 27132804)
- BAD (PMID 19235267)
- CD36 (PMID 23386263)
- CYP1A1 (PMID 11454723)
- CYP3A4 (PMID 17210444)
- DDIT3 (PMID 16613838)
- HMOX1 (PMID 17464175)
- HSPA4 (PMID 11322385)
- MAP1LC3B (PMID 34634291)
- MGMT (PMID 16950796)
- MIR532 (PMID 37471645)
- SERPINB5 (PMID 17290611)
- TRIB3 (PMID 18719366)

The compound results in decreased expression of protein:
- ATF4, ATG4B, ATG5, BECN1, HK2, HSPA5, LDHA, MAP1LC3B, SLC2A1 (PMID 36640941)
- CASP3, CASP8, CASP9, CCNB1, CCNE1, CDK1, CDKN1A, CDKN2A (PMID 17148446)
- BIRC2, BIRC5, CCND1, NFKBIA, TNF, TRAF1, XIAP (PMID 16023083)
- CXCL8, MKI67, PCNA, PLAU, VEGFA (PMID 18226269)
- JAK2, SRC, STAT3, STAT5A, STAT5B (PMID 16959222)
- AR, BCL2, BCL2L1, KLK3 (PMID 12497104)
- CCNA2, CCND3, CDK2, EIF4EBP1 (PMID 23222814)
- CDKN1B, FLT1, SP3, SP4 (PMID 18593936)
- MAPK1, MAPK3, NFKB1, RELA (PMID 18555241)
- MMP2, MMP9, TIMP1, TIMP2 (PMID 17996675)
- CTNNB1, DVL1, SNAI2 (PMID 19573523)
- EP300, HDAC1, HDAC3 (PMID 17927689)
- EPCAM, POU5F1, PROM1 (PMID 33539684)
- FGF2, HGF, HSPA1A (PMID 23555722)
- BAX, TP53 (PMID 30935902)
- CDK4, CDK6 (PMID 18156803)
- CXCL1, CXCL2 (PMID 17999991)
- DNMT1, MECP2 (PMID 23593078)
- ERBB2, MYC (PMID 17041101)
- ERCC1, TYMP (PMID 21493726)
- ESR1, SP1 (PMID 18347134)
- ETS2, MDM2 (PMID 17332326)
- PPARD, YWHAE (PMID 19294764)
- AKT1 (PMID 24211270)
- AKT3 (PMID 37471645)
- ALDH1A1 (PMID 31628941)
- AQP3 (PMID 18214481)
- ARNT (PMID 18682687)
- BIRC3 (PMID 19372569)
- CCN2 (PMID 19764552)
- CDH11 (PMID 18025290)
- CFLAR (PMID 16173963)
- CTSL (PMID 34138966)
- EGFR (PMID 17918158)
- ERCC4 (PMID 22228707)
- GSTP1 (PMID 14555224)
- IL18 (PMID 17399992)
- KMT5A (PMID 25256401)
- MMP14 (PMID 18495463)
- MST1R (PMID 18593918)
- NKX3-1 (PMID 17303007)
- NOTCH1 (PMID 18640131)
- PHB1 (PMID 19137819)
- POLB (PMID 19401701)
- PTGS2 (PMID 15841493)
- RUNX2 (PMID 15129424)
- SQSTM1 (PMID 34634291)
- UBE2C (PMID 38348716)
- WT1 (PMID 18034345)

The compound results in increased expression of protein:
- AMFR, NPLOC4, SYVN1, UFD1, VCP (PMID 38229314)
- CCAR1, SULF1, XAF1 (PMID 21594647)
- CDKN1A, CDKN1B, CDKN2A (PMID 18156803)
- CXCR1, CXCR2, NFKBIA (PMID 12216086)
- FGF2, HGF, HSPA1A (PMID 23555722)
- NFE2L2, REL, SOD1 (PMID 31521693)
- AKT1, TP53 (PMID 23222814)
- CASP3, CASP9 (PMID 18555241)
- CAT, SOD2 (PMID 34758851)
- CDH1, GSK3B (PMID 19573523)
- COL2A1, SOX9 (PMID 19889203)
- DDIT3, TNFRSF10B (PMID 16613838)
- GCLM, NQO1 (PMID 19188863)
- GSTP1, HMOX1 (PMID 14742295)
- ABCG2 (PMID 17077187)
- AQP9 (PMID 34675983)
- AR (PMID 27132804)
- ATF3 (PMID 15713895)
- BAD (PMID 19235267)
- BAK1 (PMID 17332930)
- BAX (PMID 17096185)
- BECN1 (PMID 34634291)
- CASP7 (PMID 31628941)
- CYP24A1 (PMID 20153625)
- EGR1 (PMID 18316600)
- HSPA4 (PMID 11322385)
- ITGB1 (PMID 17291458)
- LDLR (PMID 16963807)
- NFE2L1 (PMID 23710286)
- REV3L (PMID 19137819)
- SERPINB5 (PMID 19944674)
- SMN2 (PMID 17962980)
- SQSTM1 (PMID 36640941)
- TNFRSF10A (PMID 18226269)

The compound analog results in decreased expression of mRNA:
- ABCC1, AKT1, AKT2, ATF2, AURKA, AURKB, CDK2, CDK4, CDK5, CDK7, CDK9, CTSB, CTSD, EGFR, ERBB3, GRB2, HDAC1, HDAC11, HDAC2, HDAC4, HDAC6, HDAC8, HIF1A, HSP90AA1, HSP90B1, IGF1, IGF1R, IGF2, MTOR, PARP1, PIK3C2A, PIK3CA, PLK1, PRKCA, PRKCE, RHOA, RHOB, TNKS, TOP2A, TOP2B, TP53 (PMID 26409325)
- BCL2, BCL2L1, BIRC2, BIRC5, NAIP, PTGS2, XIAP (PMID 17671737)
- CTNNB1, ERBB2, KRAS (PMID 17041101)

The compound results in decreased activity of protein:
- AKT1, CHUK, IKBKB (PMID 16023083)
- ABCC1, ABCC2 (PMID 15885658)
- CYP1A1, CYP1A2 (PMID 15841493)
- DYRK2, SRC (PMID 33617879)
- MAPK1, MAPK3 (PMID 21493726)
- NFKB1, NFKB2 (PMID 16173963)
- AR (PMID 22258452)
- CASP3 (PMID 15095415)
- EGF (PMID 15486348)
- GLO1 (PMID 18946510)
- HIF1A (PMID 16880289)
- IGF1 (PMID 17499312)
- JAK3 (PMID 16932349)
- JUN (PMID 17596214)
- KCNH2 (PMID 28551711)
- MGMT (PMID 16950796)
- MMP2 (PMID 22771723)
- MMP9 (PMID 17996675)
- RELA (PMID 12216086)
- TERT (PMID 17096185)
- TGFB1 (PMID 8940178)
- UGT1A (PMID 21317540)

The compound results in decreased phosphorylation of protein:
- EIF4EBP1, EIF4G1, FOXO1, GSK3B, RPS6, RPS6KB1, TSC2 (PMID 18790744)
- MAPK1, MAPK3, STAT3 (PMID 19383353)
- AKT1 (PMID 17289836)
- EGFR (PMID 15486348)
- JUN (PMID 17596214)
- MTOR (PMID 21450334)
- NFKBIA (PMID 16023083)
- PDPK1 (PMID 34634291)
- RB1 (PMID 18156803)

The compound results in increased phosphorylation of protein:
- ELK1, MAPK1, MAPK3, MAPK8, MAPK9 (PMID 18316600)
- ATM, CDC25C, CHEK1, H2AX (PMID 19401701)
- ACACA, PRKAA1 (PMID 18790744)
- PDK1, PRKCD (PMID 17171638)
- AKT1 (PMID 20938987)
- CHEK2 (PMID 21134073)
- TP53 (PMID 17332930)

The compound results in increased activity of protein:
- GCLC, GSTA4 (PMID 10514034)
- CASP3 (PMID 17041101)
- CASP8 (PMID 17096185)
- CASP9 (PMID 17671742)
- CFTR (PMID 15582996)
- CHEK1 (PMID 18602917)
- CYP1A1 (PMID 27041069)
- DNMT1 (PMID 27132804)
- HMOX1 (PMID 17464175)
- MAPK12 (PMID 21594647)
- NR1I2 (PMID 17210444)
- PPARG (PMID 15486348)

The compound analog results in increased expression of mRNA:
- IRF5, MDM2, PLK2, PLK3, PLK4, PTGS2, TXNRD1 (PMID 26409325)
- GCLC, GCLM, HMOX1, NQO1 (PMID 23954767)

The compound results in increased expression of:
- CDKN1A, TP53, TRDMT1 (PMID 25644192)
- HMOX1 (PMID 26260164)
- ITGAM (PMID 9112257)
- MIR22 (PMID 26244872)
- RELA (PMID 15911101)

The compound results in increased degradation of protein:
- AHR, ARNT (PMID 19018768)
- CCND1, CCNE1 (PMID 18156803)
- CTNNB1 (PMID 17041101)
- UGT1A (PMID 21317540)

The compound affects the localization of protein:
- BAX, TP53 (PMID 17332930)
- EP300, HDAC1 (PMID 17927689)
- CYCS (PMID 19235267)
- NFE2L2 (PMID 23954767)

The compound results in increased cleavage of protein:
- CASP8, CASP9, PARP1 (PMID 14555224)
- STAT5A, STAT5B (PMID 16959222)
- CASP3 (PMID 19401701)

The compound analog results in decreased activity of protein:
- ABL1, HCK, SRC (PMID 33617879)
- MPO (PMID 23291280)
- NFKB1 (PMID 17041101)

The compound affects the expression of protein:
- PECAM1, SELE (PMID 17960570)
- GSTP1 (PMID 22830632)
- TP53 (PMID 24211270)
- UBA7 (PMID 25649257)

The compound analog results in decreased expression of protein:
- CCND1, ERBB2, MYC (PMID 17041101)
- ABCB1 (PMID 26689174)

The compound affects the expression of mRNA:
- KDR, VEGFA (PMID 17960570)
- NR1I2 (PMID 29933105)
- UBA7 (PMID 25649257)

The compound binds to protein:
- ACE2 (PMID 34138966)
- PPARG (PMID 15713005)
- SDHC (PMID 37634662)

The compound results in increased expression of protein modified form:
- CASP3, PARP1 (PMID 27430728)

The compound analog results in increased degradation of protein:
- CTNNB1 (PMID 17041101)
- ERBB2 (PMID 25866362)

The compound results in increased ubiquitination of protein:
- FOSL1, JUNB (PMID 17148446)

The compound analog results in increased expression of protein:
- HMOX1, NQO1 (PMID 23954767)

The compound results in decreased secretion of protein:
- IGF1 (PMID 17499312)
- PLAU (PMID 18495463)

The compound results in decreased localization of protein:
- NFKB1 (PMID 16299251)
- RELA (PMID 19372569)

The compound results in decreased expression of:
- RELA (PMID 15911101)
- SIRT7 (PMID 25644192)

The compound analog results in increased activity of protein:
- CASP3 (PMID 17041101)

The compound results in increased activity of:
- CASP3 (PMID 21595920)

The compound results in increased activity of protein mutant form:
- CFTR (PMID 15582996)

The compound results in increased secretion of protein:
- IGFBP3 (PMID 17499312)

The compound results in increased lipidation of protein:
- MAP1LC3B (PMID 34634291)

The compound results in increased localization of protein:
- MAP1LC3B (PMID 37634662)

The compound analog affects the localization of protein:
- NFE2L2 (PMID 23954767)

The compound results in decreased expression of mRNA alternative form:
- NRIP1 (PMID 37471645)

The compound results in decreased cleavage of protein:
- PAK2 (PMID 15095415)

The compound results in increased degradation of:
- PARP1 (PMID 21595920)

The compound results in decreased expression of protein modified form:
- PPARG (PMID 15486348)

The compound analog affects the expression of mRNA:
- TP53 (PMID 17041101)

The compound analog affects the expression of protein:
- TP53 (PMID 17041101)

The compound results in increased acetylation of protein:
- TP53 (PMID 17332930)

The compound results in decreased stability of protein:
- WWTR1 (PMID 33539684)

Interactions in context:
- the compound inhibits the reaction [IL1B protein results in increased expression of A4GALT mRNA] (PMID 16819191)
- the compound inhibits the reaction [TNF protein results in increased expression of A4GALT mRNA] (PMID 16819191)
- the compound inhibits the reaction [malondialdehyde-low density lipoprotein, human results in decreased expression of ABCA1 mRNA] (PMID 33952798)
- the compound inhibits the reaction [malondialdehyde-low density lipoprotein, human results in decreased expression of ABCA1 protein] (PMID 33952798)
- MIR125A mRNA inhibits the reaction [the compound inhibits the reaction [malondialdehyde-low density lipoprotein, human results in decreased expression of ABCA1 mRNA]] (PMID 33952798)
- MIR125A mRNA inhibits the reaction [the compound inhibits the reaction [malondialdehyde-low density lipoprotein, human results in decreased expression of ABCA1 protein]] (PMID 33952798)
- SIRT6 protein promotes the reaction [the compound inhibits the reaction [malondialdehyde-low density lipoprotein, human results in decreased expression of ABCA1 mRNA]] (PMID 33952798)
- SIRT6 protein promotes the reaction [the compound inhibits the reaction [malondialdehyde-low density lipoprotein, human results in decreased expression of ABCA1 protein]] (PMID 33952798)
- ABCB1 affects the susceptibility to the compound (PMID 15476675)
- ABCB1 protein results in decreased susceptibility to the compound (PMID 27318188)
- [Calcitriol co-treated with the compound] inhibits the reaction [Paclitaxel results in increased expression of ABCB1 protein] (PMID 31628941)
- Calcitriol inhibits the reaction [[the compound co-treated with Paclitaxel] results in increased expression of ABCB1 protein] (PMID 31628941)
- the compound analog inhibits the reaction [ABCB1 protein results in decreased susceptibility to Paclitaxel] (PMID 26689174)
- the compound analog inhibits the reaction [ABCB1 protein results in decreased susceptibility to Vinblastine] (PMID 26689174)
- [the compound co-treated with Calcitriol] inhibits the reaction [Paclitaxel results in increased expression of ABCB1 mRNA] (PMID 31628941)
- [the compound co-treated with Paclitaxel] results in increased expression of ABCB1 protein (PMID 31628941)
- the compound inhibits the reaction [ABCB1 protein results in decreased susceptibility to Paclitaxel] (PMID 26689174)
- the compound inhibits the reaction [ABCB1 protein results in decreased susceptibility to Vinblastine] (PMID 26689174)
- the compound inhibits the reaction [ABCB1 protein results in increased transport of Digoxin] (PMID 18385293)
- the compound inhibits the reaction [[Calcitriol co-treated with Paclitaxel] results in increased expression of ABCB1 mRNA] (PMID 31628941)
- the compound inhibits the reaction [[Calcitriol co-treated with Paclitaxel] results in increased expression of ABCB1 protein] (PMID 31628941)
- the compound inhibits the reaction [Paclitaxel results in increased expression of ABCB1 mRNA] (PMID 31628941)
- the compound inhibits the reaction [Paclitaxel results in increased expression of ABCB1 protein] (PMID 31628941)
- the compound results in decreased expression of and results in decreased activity of ABCB1 protein (PMID 18439772)
- [sulfinosine co-treated with the compound] results in decreased expression of ABCB1 mRNA (PMID 18414057)
- [the compound co-treated with Acetaminophen] results in increased expression of ABCC2 mRNA (PMID 35243748)
- [the compound co-treated with Acetaminophen] results in increased expression of ABCC2 protein (PMID 35243748)
- [the compound co-treated with Acetaminophen] results in increased expression of ABCC4 mRNA (PMID 35243748)
- [the compound co-treated with Acetaminophen] results in increased expression of ABCC4 protein (PMID 35243748)
- the compound analog binds to and results in decreased activity of ABCC5 protein (PMID 23978416)
- [the compound analog binds to and results in decreased activity of ABCC5 protein] which results in decreased export of Hyaluronic Acid (PMID 23978416)
- the compound analog inhibits the reaction [ABCC5 protein results in increased export of Hyaluronic Acid] (PMID 23978416)
- the compound binds to and results in decreased activity of ABCC5 protein (PMID 23978416)
- [the compound binds to and results in decreased activity of ABCC5 protein] which results in decreased export of Hyaluronic Acid (PMID 23978416)
- the compound inhibits the reaction [ABCC5 protein results in increased export of Hyaluronic Acid] (PMID 23978416)
- AHR protein promotes the reaction [the compound results in increased expression of ABCG2 protein] (PMID 17077187)
- the compound inhibits the reaction [Hypochlorous Acid results in decreased activity of ACHE protein] (PMID 36924976)
- the compound inhibits the reaction [Firemaster BP-6 results in increased expression of ACSL4 protein] (PMID 39934342)
- the compound inhibits the reaction [TNF protein results in increased expression of ADAM17 mRNA] (PMID 17666914)
- [ERBB2 protein results in increased susceptibility to the compound analog] which results in decreased phosphorylation of AK1 protein (PMID 25866362)
- 2-(4-morpholinyl)-8-phenyl-4H-1-benzopyran-4-one inhibits the reaction [the compound results in increased phosphorylation of AKT1 protein] (PMID 20938987)
- 4-phenylbutyric acid inhibits the reaction [the compound results in decreased phosphorylation of AKT1 protein] (PMID 36640941)
- Arsenic Trioxide promotes the reaction [the compound results in decreased phosphorylation of AKT1 protein] (PMID 20605902)
- [bisdemethoxycurcumin co-treated with the compound co-treated with demethoxycurcumin] inhibits the reaction [VEGFA protein results in increased phosphorylation of AKT1 protein] (PMID 35752269)
- calyculin A inhibits the reaction [the compound results in decreased phosphorylation of AKT1 protein] (PMID 18790744)
- the compound inhibits the reaction [ATF4 protein binds to AKT1 protein] (PMID 36640941)
- the compound inhibits the reaction [bisphenol A results in increased phosphorylation of AKT1 protein] (PMID 24831732)
- the compound inhibits the reaction [CXCL12 protein results in increased phosphorylation of AKT1 protein] (PMID 18660423)
- the compound inhibits the reaction [EGF protein results in increased phosphorylation of AKT1 protein] (PMID 18214481)
- the compound inhibits the reaction [IL1B protein results in increased phosphorylation of and results in increased activity of AKT1 protein] (PMID 17291458)
- the compound inhibits the reaction [Nicotine results in increased expression of AKT1 protein modified form] (PMID 20727180)
- the compound inhibits the reaction [Oxygen deficiency results in increased expression of AKT1 mRNA] (PMID 23452621)
- the compound inhibits the reaction [TNF protein results in increased phosphorylation of and results in increased activity of AKT1 protein] (PMID 16219905, 17640567)
- the compound inhibits the reaction [Tunicamycin results in increased phosphorylation of AKT1 protein] (PMID 36640941)
- the compound promotes the reaction [Folfox protocol results in decreased expression of and results in decreased phosphorylation of and results in decreased activity of AKT1 protein] (PMID 17918158)
- the compound results in decreased expression of and results in decreased phosphorylation of AKT1 protein (PMID 36640941)
- the compound results in decreased expression of and results in decreased phosphorylation of and results in decreased activity of AKT1 protein (PMID 17918158)
- Glutathione inhibits the reaction [the compound inhibits the reaction [TNF protein results in increased phosphorylation of and results in increased activity of AKT1 protein]] (PMID 17640567)
- lonidamine promotes the reaction [the compound results in decreased phosphorylation of AKT1 protein] (PMID 20605902)
- MIR532 affects the reaction [the compound results in decreased phosphorylation of AKT1 protein] (PMID 37471645)
- 4-phenylbutyric acid inhibits the reaction [the compound results in decreased phosphorylation of AKT2 protein] (PMID 36640941)
- the compound inhibits the reaction [Oxygen deficiency results in increased expression of AKT2 protein] (PMID 23452621)
- the compound inhibits the reaction [Oxygen deficiency results in increased expression of AKT2 protein modified form] (PMID 23452621)
- the compound inhibits the reaction [Tunicamycin results in increased phosphorylation of AKT2 protein] (PMID 36640941)
- the compound results in decreased expression of and results in decreased phosphorylation of AKT2 protein (PMID 36640941)
- 4-phenylbutyric acid inhibits the reaction [the compound results in decreased phosphorylation of AKT3 protein] (PMID 36640941)
- the compound inhibits the reaction [Tunicamycin results in increased phosphorylation of AKT3 protein] (PMID 36640941)
- the compound results in decreased expression of and results in decreased phosphorylation of AKT3 protein (PMID 36640941)
- MIR532 affects the reaction [the compound results in decreased expression of AKT3 protein] (PMID 37471645)
- [Calcitriol co-treated with the compound] promotes the reaction [Paclitaxel results in decreased expression of ALDH1A1 mRNA] (PMID 31628941)
- [Calcitriol co-treated with Paclitaxel] promotes the reaction [the compound results in decreased expression of ALDH1A1 mRNA] (PMID 31628941)
- [the compound co-treated with Calcitriol] inhibits the reaction [Paclitaxel results in decreased expression of ALDH1A1 protein] (PMID 31628941)
- [the compound co-treated with Paclitaxel] promotes the reaction [Calcitriol results in decreased expression of ALDH1A1 mRNA] (PMID 31628941)
- the compound promotes the reaction [Paclitaxel results in decreased expression of ALDH1A1 protein] (PMID 31628941)
- Paclitaxel promotes the reaction [the compound results in decreased expression of ALDH1A1 mRNA] (PMID 31628941)
- the compound inhibits the reaction [Hypochlorous Acid results in increased activity of AMPD1 protein] (PMID 36924976)
- the compound affects the reaction [APP protein binds to APP protein] (PMID 18537544)
- the compound inhibits the reaction [Copper results in increased expression of APP mRNA] (PMID 18583042)
- the compound inhibits the reaction [Hydrogen Peroxide results in increased expression of APP mRNA] (PMID 31521693)
- the compound inhibits the reaction [Paraquat results in increased expression of APP mRNA] (PMID 27793699)
- the compound inhibits the reaction [Paraquat results in increased expression of APP protein] (PMID 27793699)
- the compound inhibits the reaction [EGF protein results in increased expression of AQP3 protein] (PMID 18214481)
- AR protein affects the reaction [[the compound co-treated with Quercetin] results in increased expression of BAX protein] (PMID 27132804)
- AR protein affects the reaction [[the compound co-treated with Quercetin] results in increased expression of CASP3 protein] (PMID 27132804)
- AR protein affects the reaction [[the compound co-treated with Quercetin] results in increased expression of CDKN1A protein] (PMID 27132804)
- AR protein affects the reaction [[the compound co-treated with Quercetin] results in increased expression of CDKN1B protein] (PMID 27132804)
- the compound inhibits the reaction [AR protein results in increased expression of KLK3 mRNA] (PMID 22258452)
- the compound inhibits the reaction [Dihydrotestosterone promotes the reaction [AR protein binds to KLK3 enhancer]] (PMID 22258452)
- the compound inhibits the reaction [Dihydrotestosterone promotes the reaction [AR protein binds to TMPRSS2 enhancer]] (PMID 22258452)
- the compound inhibits the reaction [IL6 protein results in increased expression of AR mRNA] (PMID 18676361)
- the compound inhibits the reaction [IL6 protein results in increased expression of AR protein] (PMID 18676361)
- the compound promotes the reaction [Quercetin results in increased expression of AR mRNA] (PMID 27132804)
- the compound promotes the reaction [Quercetin results in increased expression of AR protein] (PMID 27132804)
- [Quercetin co-treated with the compound] results in decreased methylation of AR promoter (PMID 27132804)
- [[Quercetin co-treated with the compound] results in decreased methylation of AR promoter] which results in increased expression of AR mRNA (PMID 27132804, 27132804)
- [[Quercetin co-treated with the compound] results in decreased methylation of AR promoter] which results in increased expression of AR protein (PMID 27132804, 27132804)
- Quercetin promotes the reaction [the compound results in increased expression of AR mRNA] (PMID 27132804)
- Quercetin promotes the reaction [the compound results in increased expression of AR protein] (PMID 27132804)
- Acetylcysteine inhibits the reaction [the compound results in increased degradation of ARNT protein] (PMID 16880289)
- benzyloxycarbonylleucyl-leucyl-leucine aldehyde inhibits the reaction [the compound results in increased degradation of ARNT protein] (PMID 16880289)
- the compound results in increased ubiquitination of and results in increased degradation of ARNT protein (PMID 16880289)
- the compound inhibits the reaction [Oxygen deficiency results in increased expression of ATF1 mRNA] (PMID 23452621)
- ATF4 inhibits the reaction [the compound results in decreased expression of ATF4 protein] (PMID 36640941)
- ATF4 inhibits the reaction [the compound results in decreased expression of HK2 protein] (PMID 36640941)
- ATF4 inhibits the reaction [the compound results in decreased expression of LDHA protein] (PMID 36640941)
- ATF4 inhibits the reaction [the compound results in decreased expression of PKM protein] (PMID 36640941)
- ATF4 inhibits the reaction [the compound results in decreased expression of SLC2A1 protein] (PMID 36640941)
- the compound inhibits the reaction [ATF4 protein binds to ATG4B protein] (PMID 36640941)
- the compound inhibits the reaction [Tunicamycin results in increased expression of ATF4 protein] (PMID 36640941)
- 4-phenylbutyric acid inhibits the reaction [the compound results in decreased expression of ATG4B protein] (PMID 36640941)
- the compound inhibits the reaction [Tunicamycin results in increased expression of ATG4B protein] (PMID 36640941)
- the compound inhibits the reaction [Tunicamycin results in increased expression of ATG5 protein] (PMID 36640941)
- [Isoflavones co-treated with the compound] results in increased phosphorylation of ATM protein (PMID 21134073)
- the compound inhibits the reaction [Copper results in increased expression of BACE1 mRNA] (PMID 18583042)
- the compound inhibits the reaction [Hydrogen Peroxide results in increased expression of BACE1 mRNA] (PMID 31521693)

Compound: Curcumin (MeSH D003474)
